MNXR96849: Carbon-monoxide:acceptor oxidoreductase

Reaction: FADH2 + CO2 + 2 H(+) = FAD + CO + H2O
Mass and charge balanced.
Compounds:
- FADH2 (MNXM1105762; chebi:58307), C27H33N9O15P2, charge -2, SMILES CC1=CC2=C(C=C1C)N(C[C@H](O)[C@H](O)[C@H](O)COP(=O)([O-])OP(=O)([O-])OC[C@H]1O[C@@H](N3C=NC4=C3N=CN=C4N)[C@H](O)[C@@H]1O)C1=C(N2)C(=O)NC(=O)N1
- CO2 (MNXM13; chebi:16526), CO2, charge 0, SMILES O=C=O
- H(+) (MNXM1; mnx:PROTON), H, charge 1, SMILES [H+]
- FAD (MNXM1364149; chebi:57692), C27H33N9O15P2, charge 0, SMILES CC1=CC2=C(C=C1C)N(C[C@H](O)[C@H](O)[C@H](O)COP(=O)(O)OP(=O)(O)OC[C@H]1O[C@@H](N3C=NC4=C3N=CN=C4N)[C@H](O)[C@@H]1O)C1=NC(=O)NC(=O)C1=N2
- CO (MNXM726637; chebi:17245), CO, charge 0, SMILES [C-]#[O+]
- H2O (WATER; mnx:WATER), H2O, charge 0, SMILES [H]O[H]

The same reaction in each source database:
- BiGG COORr (Carbon-monoxide:acceptor oxidoreductase): CO2 CO2 + Flavin adenine dinucleotide reduced = Flavin adenine dinucleotide oxidized + H2O H2O + Carbon monoxide
